Reaction: Sucrose + alpha-D-Glucan <-> Alternan + D-Fructose (SABIO-RK)

Leuconostoc citreum: enzyme (EC 2.4.1.140).
  alpha-D-Glucan + Sucrose => D-Fructose + Alternan; rate law Michaelis-Menten; recombinant; pH 5, 40 °C; concentration(Sucrose) 0 to 0.1 M, kcat 290 ± 12 s^-1, concentration(unknown compound) 0.004 mg/ml, Km(Sucrose) 0.0322 ± 0.0032 M
Streptococcus mutans: enzyme (EC 2.4.1.140).
  Sucrose + alpha-D-Glucan => Alternan + D-Fructose; recombinant; pH 6, 37 °C; concentration(Sucrose) 0.001 to 0.1 M, Km(Sucrose) 0.0049 ± 0.0017 M